Ro 31-8220
Rattus norvegicus, Comparative Toxicogenomics Database, MeSH C064758

Ro 31-8220 results in increased activity of protein:
- Mapk8 (PMID 11027531)

Ro 31-8220 results in decreased activity of protein:
- Rps6ka5 (PMID 15522277)

Ro 31-8220 results in decreased expression of mRNA:
- Vegfa (PMID 12590138)

Interactions in context:
- Ro 31-8220 promotes the reaction [[lead acetate results in increased abundance of Lead] which results in increased expression of BAX protein] (PMID 36925031)
- Ro 31-8220 promotes the reaction [[lead acetate results in increased abundance of Lead] which results in decreased expression of BCL2 protein] (PMID 36925031)
- Ro 31-8220 inhibits the reaction [Hexachlorocyclohexane results in increased expression of BCL2L1 protein] (PMID 22001173)
- Ro 31-8220 inhibits the reaction [Hexachlorocyclohexane results in increased activity of CASP3 protein] (PMID 22001173)
- Ro 31-8220 inhibits the reaction [Paraoxon results in increased activity of CASP3 protein] (PMID 17561261)
- Ro 31-8220 inhibits the reaction [Hexachlorocyclohexane results in increased activity of CASP9 protein] (PMID 22001173)
- Ro 31-8220 inhibits the reaction [Phenylephrine results in increased phosphorylation of and results in increased activity of CREB1 protein] (PMID 15522277)
- Ro 31-8220 inhibits the reaction [EDN1 protein results in increased phosphorylation of JUN protein] (PMID 12169099)
- Ro 31-8220 inhibits the reaction [EGF protein results in increased phosphorylation of and results in increased activity of MAPK1 protein] (PMID 16877402)
- Ro 31-8220 inhibits the reaction [EGF protein results in increased phosphorylation of and results in increased activity of MAPK3 protein] (PMID 16877402)
- Ro 31-8220 inhibits the reaction [Tetradecanoylphorbol Acetate results in increased secretion of EGF protein] (PMID 12947092)
- Ro 31-8220 promotes the reaction [[lead acetate results in increased abundance of Lead] which results in decreased expression of and results in decreased phosphorylation of GJA1 protein] (PMID 36925031)
- Ro 31-8220 inhibits the reaction [Histamine results in increased expression of HRH1 mRNA] (PMID 18360087)
- Ro 31-8220 inhibits the reaction [apigenin-6-C-(2''-O-rhamnopyranosyl)-fucopyranoside promotes the reaction [Glucose results in increased secretion of INS1 protein]] (PMID 19070612)
- Ro 31-8220 inhibits the reaction [Phenylephrine results in increased expression of JUN mRNA] (PMID 19002563)
- Ro 31-8220 inhibits the reaction [Carbachol results in increased phosphorylation of and results in increased activity of MAPK1 protein] (PMID 16877402)
- Ro 31-8220 inhibits the reaction [Phenylephrine results in increased phosphorylation of and results in increased activity of MAPK1 protein] (PMID 16877402)
- Ro 31-8220 inhibits the reaction [Carbachol results in increased phosphorylation of and results in increased activity of MAPK3 protein] (PMID 16877402)
- Ro 31-8220 inhibits the reaction [Phenylephrine results in increased phosphorylation of and results in increased activity of MAPK3 protein] (PMID 16877402)
- Ro 31-8220 inhibits the reaction [Arsenic results in decreased phosphorylation of and results in decreased activity of MAPK8 protein] (PMID 11756236)
- Ro 31-8220 inhibits the reaction [Arsenic results in decreased phosphorylation of and results in decreased activity of MAPK9 protein] (PMID 11756236)
- Ro 31-8220 inhibits the reaction [Phorbol 12,13-Dibutyrate results in increased phosphorylation of PPP1R14A protein] (PMID 18986333)
- Ro 31-8220 promotes the reaction [[lead acetate results in increased abundance of Lead] which results in decreased expression of and results in decreased phosphorylation of PRKCA protein] (PMID 36925031)
- Ro 31-8220 inhibits the reaction [Phorbol 12,13-Dibutyrate results in increased expression of RHOA protein modified form] (PMID 18986333)
- Ro 31-8220 inhibits the reaction [Adenosine-5'-(N-ethylcarboxamide) results in increased secretion of SFTPB protein] (PMID 11704537)
- Ro 31-8220 inhibits the reaction [Adenosine Triphosphate results in increased secretion of SFTPB protein] (PMID 11704537)
- Ro 31-8220 inhibits the reaction [Tetradecanoylphorbol Acetate results in increased secretion of SFTPB protein] (PMID 11704537)
- Ro 31-8220 inhibits the reaction [Adenosine-5'-(N-ethylcarboxamide) results in increased secretion of SFTPC protein] (PMID 11704537)
- Ro 31-8220 inhibits the reaction [Adenosine Triphosphate results in increased secretion of SFTPC protein] (PMID 11704537)
- Ro 31-8220 inhibits the reaction [Tetradecanoylphorbol Acetate results in increased secretion of SFTPC protein] (PMID 11704537)

Effects on cell and tissue processes:
- Ro 31-8220 inhibits the reaction [Paraoxon results in increased activation of protein kinase C activity], in Cerebellar Cortex, Neurons, Cells, Cultured (PMID 17561261)
- Ro 31-8220 results in decreased activation of protein kinase C activity, in Cerebellar Cortex, Neurons, Cells, Cultured (PMID 17561261)
- Ro 31-8220 inhibits the reaction [Vitamin B 12 inhibits the reaction [4-Aminopyridine results in increased calcium-mediated signaling]], in Prefrontal Cortex, Synaptosomes (PMID 19073169)
- Ro 31-8220 promotes the reaction [[lead acetate results in increased abundance of Lead] which results in decreased cellular metabolic process], in Myocytes, Cardiac, Cell Line (PMID 36925031)
- Ro 31-8220 inhibits the reaction [Paraoxon results in increased positive regulation of neuron death], in Cerebellar Cortex, Neurons, Cells, Cultured (PMID 17561261)
